Pathway figure: Cleaning Up: Endoplasmic Reticulum Associated Degradation to the Rescue
Paper: Cleaning Up: Endoplasmic Reticulum Associated Degradation to the Rescue. Jeffrey L. Brodsky. Cell. ;151(6):1163-1167. PMC3521611, F1a
Automatic matches of the figure's words to Homo sapiens gene names (unchecked): SYVN1, DERL1, HSPA5, VCP

Caption: Models for the recognition, targeting, and degradation of (A) soluble and (B) integral membrane ERAD substrates. (A) The ERAD of soluble, lumenal substrates in yeast requires the action of the Hrd1 complex, whose members are depicted in this figure. Recognition (i) of a substrate by this complex follows selection by BiP and/or by lectins with chaperone-like properties (e.g., calnexin/calreticulin). Yos9 is also an ER lectin that binds to Hrd3 (SEL1 in higher eukaryotes), and lectins that act similarly in mammals include Os9 and XTP-3B. Hrd1 is most intimately linked to substrate retrotranslocation (ii) and ubiquitinates and delivers substrates to the Cdc48 complex, which harbors hexameric Cdc48 (p97 in mammals) and single copies of Ufd1 and Npl4 (iii). Cdc48 couples ATP hydrolysis with subsequent delivery to the proteasome (iv). Cdc48 may also help unfold and disaggregate substrates prior to degradation, and appears to be tethered to the ER via Ubx2. Der1 (Derlin-1, 2, and 3 in mammals) and Usa1 (the mammalian homolog is Herp) like function as Hrd1 regulatory factors. (B) During the ERAD of an integral membrane protein that contains a misfolded cytoplasmic domain (depicted with a green star), a substrate is recognized by cytoplasmic chaperones (i) and is then ubiquitinated by Doa10 (ii) in yeast. Doa10 contains 14 transmembrane segments and like Hrd1 has also been proposed to act as a retrotranslocation channel. The Cdc48 complex extracts and maintains the solubility of the ERAD substrate (iii), before or concomitant with proteasome-mediated degradation. Not shown are E2 ubiquitin conjugating enzymes, which are integral membrane proteins or are tethered to the membrane, as well as proteasome adaptors that aid in the final targeting of substrates to the proteasome. Also not shown is the pathway that leads to the degradation of a protein with a misfolded lesion residing in a membrane-spanning segment, a process that also requires Hrd1. The ubiquitin ligase activities of Hrd1 and Doa10 are mediated by the RING domain that resides in the cytoplasm. In both panels, the ERAD substrate is depicted in purple. See text for additional details and ().
